Relations of Homo sapiens CDS2 in Recon X, through Pathway Commons
The pairs below are inferred automatically from reactions and complexes. Any citations are for those, not for the pair itself.

CDS2 catalyses a step that follows the step catalysed by NME4 [PMID 9098850, 9099850, 9889000]; PLD1 [PMID 8530346, 9889000, 11481335, 20359546].
CDS2 controls consumption of CTP(4-) [PMID 3718705, 8380172, 9407135, 9889000]; phosphatidate(2-) [PMID 3718705, 8380172, 9407135].
CDS2 controls production of CDP-diacylglycerol(2-) [PMID 3718705, 8380172, 9407135].